Class: transporter

Members:
- Phospholipid-transporting ATPase IA: ATP8A1 (ATPase phospholipid transporting 8A1)
- Phospholipid-transporting ATPase IB: ATP8A2 (ATPase phospholipid transporting 8A2)
- Phospholipid-transporting ATPase IC: ATP8B1 (ATPase phospholipid transporting 8B1)
- Phospholipid-transporting ATPase ID: ATP8B2 (ATPase phospholipid transporting 8B2)
- Phospholipid-transporting ATPase IK: ATP8B3 (ATPase phospholipid transporting 8B3)
- Probable phospholipid-transporting ATPase IM: ATP8B4 (ATPase phospholipid transporting 8B4 (putative))
- Probable phospholipid-transporting ATPase IIA: ATP9A (ATPase phospholipid transporting 9A)
- Probable phospholipid-transporting ATPase IIB: ATP9B (ATPase phospholipid transporting 9B)
- Probable phospholipid-transporting ATPase VA: ATP10A (ATPase phospholipid transporting 10A (putative))
- Probable phospholipid-transporting ATPase VB: ATP10B (ATPase phospholipid transporting 10B (putative))
- Probable phospholipid-transporting ATPase VD: ATP10D (ATPase phospholipid transporting 10D (putative))
- Probable phospholipid-transporting ATPase IH: ATP11A (ATPase phospholipid transporting 11A)
- Probable phospholipid-transporting ATPase IF: ATP11B (ATPase phospholipid transporting 11B (putative))
- Phospholipid-transporting ATPase IG: ATP11C (ATPase phospholipid transporting 11C (ATP11C blood group))
- cell division cycle 50 P4-ATPase accessory subunit A: CDC50A (cell division cycle 50 P4-ATPase accessory subunit A)

Target family: P4 P-type ATPases: Phospholipid-transporting ATPases